Category: Claudins
Organism: Homo sapiens
Source: HGNC, mainclass

Members (23):
CLDN1, CLDN10, CLDN11, CLDN12, CLDN14, CLDN15, CLDN16, CLDN17, CLDN18, CLDN19, CLDN2, CLDN20, CLDN22, CLDN23, CLDN24, CLDN25, CLDN3, CLDN4, CLDN5, CLDN6, CLDN7, CLDN8, CLDN9